aerobactin biosynthetic gene cluster from Xenorhabdus szentirmaii DSM 16338 (MIBiG BGC0001498)

Organism: Xenorhabdus szentirmaii DSM 16338 (NCBI taxon 1427518)
Biosynthetic class: other
Locus: CBXF010000089.1, positions 16055-30575
Annotation: completeness unknown, quality questionable.

Compounds
- aerobactin: C22H36N4O13, 564.2279 Da; SMILES CC(=O)N(CCCC[C@@H](C(=O)O)NC(=O)CC(CC(=O)N[C@@H](CCCCN(C(=O)C)O)C(=O)O)(C(=O)O)O)O; bioactivity: siderophore

Genes, in cluster order
- iutA (XSR1_300018, CDL83400.1; 739 aa, - strand): Ferric aerobactin receptor. predicted role: transport
- iucD (XSR1_300019, CDL83401.1; 434 aa, - strand): L-lysine 6-monooxygenase. predicted role: biosynthetic, additional; EC 1.14.13.59
- iucC (XSR1_300020, CDL83402.1; 587 aa, - strand): Aerobactin siderophore biosynthesis protein iucC. predicted role: biosynthetic; domains IucA_IucC
- iucB (XSR1_300021, CDL83404.1; 333 aa, - strand): Aerobactin siderophore biosynthesis protein iucB. predicted role: biosynthetic, additional
- iucA (XSR1_300022, CDL83405.1; 590 aa, - strand): Aerobactin siderophore biosynthesis protein iucA. predicted role: biosynthetic; domains IucA_IucC
- XSR1_300023 (CDL83406.1; 404 aa, + strand): conserved membrane hypothetical protein
- XSR1_300024 (CDL83407.1; 312 aa, + strand): FAD-binding 9 siderophore-interacting domain-containing protein. predicted role: other
- fhuC (XSR1_300025, CDL83408.1; 265 aa, + strand): Iron(3+)-hydroxamate import ATP-binding protein FhuC. predicted role: transport; EC 3.6.3.34
- fhuD (XSR1_300026, CDL83409.1; 303 aa, + strand): Iron(3+)-hydroxamate-binding protein fhuD. predicted role: transport

References: PMID 28654175